Reaction: 1 Acyl sn glycerol nC182d9d12 (MNXM1091644) + (9Z,12Z)-octadecadienoate (MNXM1108069) = 1 2 Diacyl sn glycerol nC182d9d12 (MNXM1092761) + H2O (WATER)
Not balanced or not checked.
Compounds:
- 1 Acyl sn glycerol nC182d9d12 (MNXM1091644; biggM:1ag182d9d12)
- (9Z,12Z)-octadecadienoate (MNXM1108069; chebi:30245), C18H31O2, charge -1, SMILES CCCCC/C=C\C/C=C\CCCCCCCC(=O)[O-]
- 1 2 Diacyl sn glycerol nC182d9d12 (MNXM1092761; biggM:dag182d9d12)
- H2O (WATER; mnx:WATER), H2O, charge 0, SMILES [H]O[H]

The same reaction in each source database:
- BiGG: H+ + Linoleic acid (all cis C18:2) n-6 + 1 Acyl sn glycerol  nC182d9d12 = H2O H2O + 1 2 Diacyl sn glycerol  nC182d9d12

Names: Diacyl sn glycerol lipase extracellular nC181d9d12

Source identifiers: BiGG DAGLIPA182d9d12ex
MetaNetX MNXR155664
